Organism: Schizosaccharomyces pombe
Source: Gene Ontology annotations (PomBase)

Targets (33):
- pma1 (SPAC1071.10c), P3-type proton ATPase Pma1: target of RNA polymerase II cis-regulatory region sequence-specific DNA binding, high-throughput direct assay, PMID 40015273
- SPOM_SPAC17A2.10C (SPAC17A2.10c), uncharacterized protein: target of RNA polymerase II cis-regulatory region sequence-specific DNA binding, high-throughput direct assay, PMID 40015273
- plb1 (SPAC1A6.04c), lysophospholipase 1: target of RNA polymerase II cis-regulatory region sequence-specific DNA binding, high-throughput direct assay, PMID 40015273
- tif51 (SPAC26H5.10c), translation elongation factor eIF5A: target of RNA polymerase II cis-regulatory region sequence-specific DNA binding, high-throughput direct assay, PMID 40015273
- mug56 (SPAC26H5.11), spore wall assembly protein: target of RNA polymerase II cis-regulatory region sequence-specific DNA binding, high-throughput direct assay, PMID 40015273
- gta2 (SPAC343.13), glutamyl-tRNA amidotransferase beta subunit Gta2: target of RNA polymerase II cis-regulatory region sequence-specific DNA binding, high-throughput direct assay, PMID 40015273
- SPOM_SPAC343.20 (SPAC343.20), uncharacterized protein: target of RNA polymerase II cis-regulatory region sequence-specific DNA binding, high-throughput direct assay, PMID 40015273
- acp2 (SPAC631.01c), F-actin-capping protein beta subunit acp2: target of RNA polymerase II cis-regulatory region sequence-specific DNA binding, high-throughput direct assay, PMID 40015273
- bdf2 (SPAC631.02), bromodomain-containing protein: target of RNA polymerase II cis-regulatory region sequence-specific DNA binding, high-throughput direct assay, PMID 40015273
- pfl2 (SPAPB15E9.01c), protein Pfl2: target of RNA polymerase II cis-regulatory region sequence-specific DNA binding, high-throughput direct assay, PMID 40015273
- SPOM_SPBC1289.14 (SPBC1289.14), adducin: target of RNA polymerase II cis-regulatory region sequence-specific DNA binding, high-throughput direct assay, PMID 40015273
- atf1 (SPBC29B5.01), Atf-CREB family transcription factor Atf1: target of RNA polymerase II cis-regulatory region sequence-specific DNA binding, high-throughput direct assay, PMID 40015273
- ght2 (SPBC4B4.08), plasma membrane glucose/fructose:proton symporter Ght2: target of RNA polymerase II cis-regulatory region sequence-specific DNA binding, high-throughput direct assay, PMID 40015273
- SPOM_SPCC1235.01 (SPCC1235.01), uncharacterized protein: target of RNA polymerase II cis-regulatory region sequence-specific DNA binding, high-throughput direct assay, PMID 40015273
- ssa2 (SPCC1739.13), heat shock protein Ssa2: target of RNA polymerase II cis-regulatory region sequence-specific DNA binding, high-throughput direct assay, PMID 40015273
- SPOM_SPCC417.15 (SPCC417.15), uncharacterized protein: target of RNA polymerase II cis-regulatory region sequence-specific DNA binding, high-throughput direct assay, PMID 40015273
- SPOM_SPCC417.16 (SPCC417.16), NADH:ubiquinone reductase complex subunit: target of RNA polymerase II cis-regulatory region sequence-specific DNA binding, high-throughput direct assay, PMID 40015273
- SPOM_SPCC576.17C (SPCC576.17c), pyridoxamine/pyridoxine/pyridoxal transmembrane transporter: target of RNA polymerase II cis-regulatory region sequence-specific DNA binding, high-throughput direct assay, PMID 40015273
- gdh1 (SPCC622.12c), NADP-specific glutamate dehydrogenase Gdh1: target of RNA polymerase II cis-regulatory region sequence-specific DNA binding, high-throughput direct assay, PMID 40015273
- ctt1 (SPCC757.07c), catalase A: target of RNA polymerase II cis-regulatory region sequence-specific DNA binding, high-throughput direct assay, PMID 40015273
- SPOM_SPNCRNA.1078 (SPNCRNA.1078), ncRNA: target of RNA polymerase II cis-regulatory region sequence-specific DNA binding, high-throughput direct assay, PMID 40015273
- SPOM_SPNCRNA.1116 (SPNCRNA.1116), ncRNA: target of RNA polymerase II cis-regulatory region sequence-specific DNA binding, high-throughput direct assay, PMID 40015273
- SPOM_SPNCRNA.1165 (SPNCRNA.1165), ncRNA: target of RNA polymerase II cis-regulatory region sequence-specific DNA binding, high-throughput direct assay, PMID 40015273
- SPOM_SPNCRNA.1195 (SPNCRNA.1195), ncRNA: target of RNA polymerase II cis-regulatory region sequence-specific DNA binding, high-throughput direct assay, PMID 40015273
- SPOM_SPNCRNA.1218 (SPNCRNA.1218), ncRNA: target of RNA polymerase II cis-regulatory region sequence-specific DNA binding, high-throughput direct assay, PMID 40015273
- SPOM_SPNCRNA.1441 (SPNCRNA.1441), ncRNA: target of RNA polymerase II cis-regulatory region sequence-specific DNA binding, high-throughput direct assay, PMID 40015273
- prl32 (SPNCRNA.32), ncRNA: target of RNA polymerase II cis-regulatory region sequence-specific DNA binding, high-throughput direct assay, PMID 40015273
- SPOM_SPNCRNA.453 (SPNCRNA.453), ncRNA: target of RNA polymerase II cis-regulatory region sequence-specific DNA binding, high-throughput direct assay, PMID 40015273
- SPOM_SPNCRNA.917 (SPNCRNA.917), ncRNA: target of RNA polymerase II cis-regulatory region sequence-specific DNA binding, high-throughput direct assay, PMID 40015273
- SPOM_SPNCRNA.92 (SPNCRNA.92), ncRNA: target of RNA polymerase II cis-regulatory region sequence-specific DNA binding, high-throughput direct assay, PMID 40015273
- SPOM_SPNCRNA.93 (SPNCRNA.93), ncRNA: target of RNA polymerase II cis-regulatory region sequence-specific DNA binding, high-throughput direct assay, PMID 40015273
- SPOM_SPNCRNA.954 (SPNCRNA.954), ncRNA: target of RNA polymerase II cis-regulatory region sequence-specific DNA binding, high-throughput direct assay, PMID 40015273
- snoU24 (SPSNORNA.18), ncRNA: target of RNA polymerase II cis-regulatory region sequence-specific DNA binding, high-throughput direct assay, PMID 40015273

Regulon: php5 regulon
Regulator gene: SPBC3B8.02, CCAAT-binding factor complex histone fold subunit Php5
